MNXR117546: 3,6-anhydro-alpha-L-galactosidase

Reaction: D-galactose + 3,6-anhydro-alpha-L-galactopyranose = neoagarobiose + H2O
Mass and charge balanced.
Compounds:
- D-galactose (MNXM1108176; chebi:4139), C6H12O6, charge 0, SMILES OC[C@H]1OC(O)[C@H](O)[C@@H](O)[C@H]1O
- 3,6-anhydro-alpha-L-galactopyranose (MNXM738786; chebi:83433), C6H10O5, charge 0, SMILES O[C@H]1[C@@H]2OC[C@H](O[C@H]1O)[C@H]2O
- neoagarobiose (MNXM12441; metacycM:CPD-13433), C12H20O10, charge 0, SMILES OC[C@H]1O[C@@H](O)[C@H](O)[C@@H](O[C@@H]2O[C@H]3CO[C@@H]([C@@H]2O)[C@@H]3O)[C@H]1O
- H2O (WATER; mnx:WATER), H2O, charge 0, SMILES [H]O[H]
EC numbers: 3.2.1.159 (alpha-neoagaro-oligosaccharide hydrolase)

The same reaction in each source database:
- MetaCyc RXN-12426 (3,6-anhydro-alpha-L-galactosidase): neoagarobiose + H2O => 3,6-anhydro-alpha-L-galactopyranose + D-galactopyranose
- ModelSEED rxn41483 (3,6-anhydro-alpha-L-galactosidase): H2O + 3,6-anhydro-alpha-L-galactopyranosyl-(1->3)-D-galactose = Galactose + 3,6-anhydro-alpha-L-galactopyranose
